A KEGG module

Required orthologs, block by block
1. complex of urea transport system substrate-binding protein (urtA, K11959) + urea transport system permease protein (urtB, K11960) + urea transport system permease protein (urtC, K11961) + urea transport system ATP-binding protein (urtD, K11962) + urea transport system ATP-binding protein (urtE, K11963)

Logical definition
K11959+K11960+K11961+K11962+K11963

This module is Urea transport system.
KEGG module M00323
Type: Structural complex Pathway ko02010 Brite ko02000 Comment Stoichiometry: 1:1:1:1:1 Substrate: Urea [CPD: C00086 ] Reference module
This entry has been withdrawn from the current release.
